superpathway of glucose and xylose degradation

23 reactions in ModelSEED biochemistry, ordered through shared intermediates.

1. 2-phospho-D-glycerate hydro-lyase (phosphoenolpyruvate-forming) (rxn00459): 2-Phospho-D-glycerate <=> H2O + Phosphoenolpyruvate. EC 4.2.1.11; dG'0 -0.8 +/- 0.3 kcal/mol (openTECR)
2. ATP:pyruvate 2-O-phosphotransferase (rxn00148): ATP + Pyruvate <=> ADP + Phosphoenolpyruvate + H+. EC 2.7.1.40; dG'0 4.7 +/- 1.1 kcal/mol (openTECR)
3. (S)-Lactate:NAD+ oxidoreductase (rxn00499): NAD + L-Lactate <=> NADH + Pyruvate + H+. EC 1.1.1.27; dG'0 4.8 +/- 1.3 kcal/mol (openTECR)
4. (R)-Lactate:NAD+ oxidoreductase (rxn00500): NAD + D-Lactate <=> NADH + Pyruvate + H+. EC 1.1.1.28; dG'0 5.0 +/- 2.3 kcal/mol (openTECR)
5. D-glucose-6-phosphate:NADP+ 1-oxidoreductase (rxn00604): NADP + D-glucose-6-phosphate <=> NADPH + H+ + 6-phospho-D-glucono-1-5-lactone. EC 1.1.1.363, 1.1.1.49; dG'0 -1.0 +/- 1.1 kcal/mol (openTECR)
6. 6-Phospho-D-glucono-1,5-lactone lactonohydrolase (rxn01476): H2O + 6-phospho-D-glucono-1-5-lactone => H+ + 6-Phospho-D-gluconate. EC 3.1.1.31; dG'0 -5.3 +/- 0.4 kcal/mol (eQuilibrator)
7. 6-phospho-D-gluconate:NADP+ 2-oxidoreductase (decarboxylating) (rxn01115): NADP + 6-Phospho-D-gluconate <=> NADPH + CO2 + D-Ribulose5-phosphate. EC 1.1.1.351, 1.1.1.44
8. D-Ribulose-5-phosphate 3-epimerase (rxn01116): D-Ribulose5-phosphate <=> D-Xylulose5-phosphate. EC 5.1.3.1; dG'0 -0.2 +/- 0.3 kcal/mol (openTECR)
9. Sedoheptulose-7-phosphate:D-glyceraldehyde-3-phosphate glycolaldehyde transferase (rxn01200): Glyceraldehyde3-phosphate + Sedoheptulose7-phosphate <=> ribose-5-phosphate + D-Xylulose5-phosphate. EC 2.2.1.1; dG'0 0.3 +/- 0.3 kcal/mol (openTECR)
10. D-ribose-5-phosphate aldose-ketose-isomerase (rxn00777): ribose-5-phosphate <=> D-Ribulose5-phosphate. EC 5.3.1.6; dG'0 0.7 +/- 0.3 kcal/mol (openTECR)
11. D-glyceraldehyde-3-phosphate:NAD+ oxidoreductase (phosphorylating) (rxn00781): NAD + Phosphate + Glyceraldehyde3-phosphate <=> NADH + H+ + 1,3-Bisphospho-D-glycerate. EC 1.2.1.12, 1.2.1.59; dG'0 0.5 +/- 0.6 kcal/mol (openTECR)
12. ATP:3-phospho-D-glycerate 1-phosphotransferase (rxn01100): ATP + 3-Phosphoglycerate <=> ADP + 1,3-Bisphospho-D-glycerate. EC 2.7.2.3; dG'0 4.9 +/- 0.3 kcal/mol (openTECR)
13. D-xylose aldose-ketose-isomerase (rxn01044): Xylose <=> D-Lyxulose. EC 5.3.1.5; dG'0 0.9 +/- 0.2 kcal/mol (openTECR)
14. ATP:D-xylulose 5-phosphotransferase (rxn01199): ATP + D-Lyxulose <=> ADP + H+ + D-Xylulose5-phosphate. EC 2.7.1.17; dG'0 -5.0 +/- 0.7 kcal/mol (eQuilibrator)
15. beta-D-Fructose 6-phosphate:D-glyceraldehyde-3-phosphate glycolaldehyde transferase (rxn15271): Glyceraldehyde3-phosphate + beta-D-Fructose 6-phosphate <=> D-Xylulose5-phosphate + D-Erythrose4-phosphate. EC 2.2.1.1; dG'0 1.8 +/- 0.4 kcal/mol (openTECR)
16. sedoheptulose-7-phosphate:D-glyceraldehyde-3-phosphate glyceronetransferase (rxn01333): Glyceraldehyde3-phosphate + Sedoheptulose7-phosphate <=> D-fructose-6-phosphate + D-Erythrose4-phosphate. EC 2.2.1.2; dG'0 0.0 +/- 0.3 kcal/mol (openTECR)
17. TRANSALDOL-RXN.d (rxn29919): Glyceraldehyde3-phosphate + Sedoheptulose7-phosphate <=> D-Erythrose4-phosphate + beta-D-Fructose 6-phosphate. EC 2.2.1.2; dG'0 0.0 +/- 0.3 kcal/mol (openTECR)
18. 2-Phospho-D-glycerate 2,3-phosphomutase (rxn01106): 2-Phospho-D-glycerate <=> 3-Phosphoglycerate. EC 5.4.2.1, 5.4.2.11, 5.4.2.12; dG'0 -1.4 +/- 0.2 kcal/mol (openTECR)
19. beta-D-Glucose-6-phosphate:NADP+ 1-oxoreductase (rxn01975): NADP + beta-D-Glucose 6-phosphate <=> NADPH + H+ + 6-phospho-D-glucono-1-5-lactone. EC 1.1.1.49; dG'0 -1.0 +/- 1.1 kcal/mol (openTECR)
20. D-xylose aldose-ketose-isomerase (rxn15191): alpha-D-Xylose <=> D-Lyxulose. EC 5.3.1.5; dG'0 1.0 +/- 0.3 kcal/mol (openTECR)
21. D-xylose aldose-ketose-isomerase (rxn15192): beta-D-Xylose <=> D-Lyxulose. EC 5.3.1.5; dG'0 1.0 +/- 0.3 kcal/mol (openTECR)
22. D-xylose isomerase (rxn27445): D-Xylose <=> D-Lyxulose. EC 5.3.1.5
23. unnamed reaction (rxn47178): ADP + H+ => ATP + Pyruvate. dG'0 -293.0 +/- 1.5 kcal/mol (dGPredictor)

Classes: Sugar Degradation; Carbohydrate Degradation; Degradation/Utilization/Assimilation

Contains: D-xylose degradation I; pentose phosphate pathway; pentose phosphate pathway (non-oxidative branch); pentose phosphate pathway (oxidative branch) I; pentose phosphate pathway (partial); pyruvate fermentation to lactate